PhoQ sensory histidine kinase - phosphorylated (Sensor protein phoQ, phoQ, UniProt P23837)

Organism: Escherichia coli K-12
Cofactors: Phosphate
EC: 2.7.13.3; 3.1.3.-
Copies in the complex: 2

Function:
Involved in ATP binding. Member of the two-component regulatory system phoQ/phoP involved in adaptation to low Mg(2+) environments and the control of acid resistance genes. In presence of low periplasmic Mg(2+) concentrations, phoQ functions as a membrane-associated protein kinase that undergoes autophosphorylation and subsequently transfers the phosphate to phoP, which results in the expression of phoP-activated genes (PAG) and repression of phoP-repressed genes (PRG). In presence of high periplasmic Mg(2+) concentrations, acts as a protein phosphatase that dephosphorylates phospho-phoP, which results in the repression of phoP-activated genes and may lead to expression of some phoP- repressed genes. Mediates magnesium influx to the cytosol by activation of mgtA. Promotes expression of the two- component regulatory system rstA/rstB and transcription of the hemL, mgrB, nagA, slyB, vboR and yrbL genes.

Reactions it takes part in:
phoP + PhoQ sensory histidine kinase - phosphorylated => PhoP-Phosphorylated DNA-binding transcriptional dual regulator + Sensor protein PhoQ